Ppp1r3f (MGI:MGI:1859617)
Organism: Mus musculus
Type: Gene Ontology causal activity model

Annotated activities:
- Ppp1r3f has glycogen binding [sequence orthology: PMID 21668450]
- Ppp1r3f acts causally upstream of or within regulation of glycogen (starch) synthase activity [sequence orthology: PMID 21668450]
- Ppp1r3f acts causally upstream of or within regulation of glycogen biosynthetic process [sequence orthology: PMID 21668450]
- Ppp1r3f has protein phosphatase binding [sequence orthology: PMID 21668450]
Other statements:
- Ppp1r3f (located in membrane) [sequence orthology: PMID 21668450]